IL-17 signaling pathway: transduction and amplification
IL-17: Balancing Protective Immunity and Pathogenesis. Lu Sun, et al. J Immunol Res. 2023;2023(NA). PMC10439834, F1

Schematic representation of the IL-17 signaling pathway: transduction and amplification. The IL-17RA and IL-17RC subunits bind to IL-17A, IL-17F, and IL-17AF ligands. The intracellular domains interact with adaptor Act1. Act1 additionally contains a TRAF-binding site that enables association with TRAF family proteins. Engagement with TRAF6 drives activation of the classical NF-κB, MAPK pathway. Act1 can also engage other TRAF family proteins to promote a post-transcriptional mRNA stabilization pathway. Th17, T helper-17 cells; γδ T cells, gamma delta T cells; ILC, innate lymphoid cells; NKT nature killer T cells; TRAF, TNF-receptor associated factor; MAPK, mitogen-activated protein kinase; NF-κB, nuclear factor κB; AP-1, activator protein; C/EBP, CCAAT enhancer-binding protein

Possible Homo sapiens genes, matched automatically to the figure's text: TRAF4, TRAF5, TRAF2, EBP
